FBXW9: pathway-derived functional interactions
Reactome functional interaction network. Organism: Homo sapiens.

- FBXW9 acts on [catalysis, same complex, shared input] UBE2A.
- FBXW9 acts on and is acted on by [catalysis, same complex, shared input] CCDC22, COMMD1, CUL1, DCUN1D3, RBX1, RPS27A, SKP1, UBA52, UBB, UBC.
- FBXW9 acts on and is acted on by [catalysis, shared input] BTRC, CCNF, DTX3L, FBXL12, FBXL13, FBXL14, FBXL15, FBXL16, FBXL18, FBXL19, FBXL20, FBXL21P, FBXL22, FBXL3, FBXL4, FBXL5, FBXL7, FBXL8, FBXO10, FBXO11, FBXO15, FBXO17, FBXO2, FBXO21, FBXO22, FBXO27, FBXO30, FBXO31, FBXO32, FBXO4, FBXO40, FBXO41, FBXO44, FBXO6, FBXO7, FBXO9, FBXW10, FBXW11, FBXW12, FBXW2, FBXW4, FBXW5, FBXW7, FBXW8, HECTD2, HERC5, HERC6, HUWE1, LMO7, LONRF1, MIB2, MYLIP, NEDD4L, RBBP6, RBCK1, RLIM, RNF114, RNF115, RNF144B, RNF19A, RNF19B, RNF213, RNF217, SIAH1, SIAH2, SKP2, SMURF2, SPSB1, TRIM21, TRIM36, TRIM69, TRIP12, UBR2, UNKL, WSB1, ZNRF1, ZNRF2.
- FBXW9 is acted on by [catalysis, inhibition, same complex, shared input] DCUN1D1, NEDD8, UBE2M.
- FBXW9 is acted on by [catalysis] COPS2, COPS3, COPS4, COPS5, COPS6, COPS7A, COPS7B, COPS8, GPS1.
- FBXW9 is functionally linked, without direction, to [same complex, shared input] CAND1.